Pathway: pentose phosphate pathway
Organism: Geobacter sp. (strain M21)

Class: Carbohydrate degradation

Sub-pathway: D-glyceraldehyde 3-phosphate and beta-D-fructose 6-phosphate from D-ribose 5-phosphate and D-xylulose 5-phosphate (non-oxidative stage)
Step 2 of 3: Transaldolase, gene tal (GM21_0624), UniProt C6E082, EC 2.2.1.2
  D-sedoheptulose 7-phosphate + D-glyceraldehyde 3-phosphate = D-erythrose 4-phosphate + beta-D-fructose 6-phosphate [RHEA:17053]
  Location: Cytoplasm
  Evidence for the pathway: by sequence model
